MNXR196139: reaction in the MetaNetX namespace

Reaction: hyoscyamine aldehyde = L-hyoscyamine
Not balanced or not checked.
Compounds:
- hyoscyamine aldehyde (MNXM1413283; chebi:234345), C17H22NO3, charge 1, SMILES C[NH+]1[C@@H]2CC[C@H]1C[C@@H](OC(=O)[C@H](C=O)C1=CC=CC=C1)C2
- L-hyoscyamine (MNXM2759; chebi:58164), C17H24NO3, charge 1, SMILES C[NH+]1[C@@H]2CC[C@H]1C[C@@H](OC(=O)[C@H](CO)C1=CC=CC=C1)C2

The same reaction in each source database:
- KEGG R08434: Hyoscyamine aldehyde <=> L-Hyoscyamine
